# Respiratory chain complex I, mitochondrial
Organism: Bos taurus
Source: CORUM 5.0

Subunits:
MT-ND1
MT-ND2
MT-ND3
MT-ND4
MT-ND4L
MT-ND5
MT-ND6
NDUFA1
NDUFA10
NDUFA11
NDUFA12
NDUFA13
NDUFA2
NDUFA3
NDUFA4
NDUFA5
NDUFA6
NDUFA7
NDUFA8
NDUFA9
NDUFAB1
NDUFB1
NDUFB10
NDUFB11
NDUFB2
NDUFB3
NDUFB4
NDUFB5
NDUFB6
NDUFB7
NDUFB8
NDUFB9
NDUFC1
NDUFC2
NDUFS1
NDUFS2
NDUFS3
NDUFS4
NDUFS5
NDUFS6
NDUFS7
NDUFS8
NDUFV1
NDUFV2
NDUFV3